Reaction: beta-D-glucosyl-N-acylsphingosine glycohydrolase (configuration-retaining)
KEGG reaction R12969

Equation:
Glucosylceramide + H2O <=> N-Acylsphingosine + beta-D-Glucose

Compounds:
* H2O (C00001, H2O)
* N-Acylsphingosine (C00195, C19H36NO3R)
* beta-D-Glucose (C00221, C6H12O6)
* Glucosylceramide (C01190, C25H46NO8R)

Substrate-product pairs:
* N-Acylsphingosine / Glucosylceramide (RC00059)
* beta-D-Glucose / Glucosylceramide (RC00451)

Enzymes:
* glycosylceramidase (EC 3.2.1.62)
